Organism: Bacillales
Source: RegPrecise 3
Regulator type: Transcription factor
Regulation mode: repressor
Genomes: Oceanobacillus iheyensis HTE831 (5 genes); Bacillus subtilis subsp. subtilis str. 168 (13 genes); Geobacillus kaustophilus HTA426 (7 genes); Bacillus halodurans C-125 (12 genes); Bacillus licheniformis DSM 13 (13 genes); Bacillus pumilus SAFR-032 (5 genes); Paenibacillus sp. JDR-2 (4 genes); Bacillus amyloliquefaciens FZB42 (13 genes); Anoxybacillus flavithermus WK1 (6 genes)
Most common sites: ATTATTGTACGTACATTTGT, ATATATATACGTACAAATTA, AAATATGTACATACAAGTAT, TAATTTGTACGTATATATAT, ACAAATGTACGTACAATAAT, AAATGTATACGGACAAATTT

Regulated gene orthologs, most conserved first:
- araR (Transcriptional repressor of arabinoside utilization, GntR family): 9 of 9 genomes (OB2800, BSU33970, GK1907, BH1875, BLi02061, BPUM_2330, Pjdr2_4208, RBAM_031330, Aflv_0528)
- araD (L-ribulose-5-phosphate 4-epimerase (EC 5.1.3.4)): 9 of 9 genomes (OB2798, BSU28780, GK1906, BH1871, BLi02063, BPUM_2328, Pjdr2_4207, RBAM_025840, Aflv_0529)
- araA (L-arabinose isomerase (EC 5.3.1.4)): 9 of 9 genomes (OB2797, BSU28800, GK1904, BH1873, BLi02064, BPUM_2327, Pjdr2_2502, RBAM_025860, Aflv_0531)
- araB (Ribulokinase (EC 2.7.1.16)): 6 of 9 genomes (BSU28790, GK1905, BH1872, BLi03027, RBAM_025850, Aflv_0530)
- araE (L-arabinose-proton symporter): 5 of 9 genomes (OB2796, BSU33960, BLi02065, BPUM_2326, RBAM_031320)
- abfA (Alpha-N-arabinofuranosidase (EC 3.2.1.55)): 5 of 9 genomes (BSU28720, BH1861, BLi03021, RBAM_025780, Aflv_0533)
- araK (Ribulokinase (EC 2.7.1.16)): 4 of 9 genomes (OB2799, BLi02062, BPUM_2329, Pjdr2_4209)
- egsA (Glycerol-1-phosphate dehydrogenase [NAD(P)] (EC 1.1.1.261)): 4 of 9 genomes (BSU28760, BH1862, BLi03025, RBAM_025820)
- araN (Alpha-arabinosides ABC transport system, substrate-binding protein): 4 of 9 genomes (BSU28750, BH0905, BLi03024, RBAM_025810)
- araP (Alpha-arabinosides ABC transport system, permease protein 1): 4 of 9 genomes (BSU28740, BH0902, BLi03023, RBAM_025800)
- araQ (Alpha-arabinosides ABC transport system, permease protein 2): 4 of 9 genomes (BSU28730, BH0903, BLi03022, RBAM_025790)
- xsa (Alpha-N-arabinofuranosidase 2 (EC 3.2.1.55)): 3 of 9 genomes (BSU28510, BH1874, RBAM_025570)
- abnA (Arabinan endo-1,5-alpha-L-arabinosidase (EC 3.2.1.99)): 2 of 9 genomes (BSU28810, RBAM_025870)
- araL (L-arabinose utilization protein): 2 of 9 genomes (BSU28770, RBAM_025830)
- araF (L-arabinose-binding periplasmic protein precursor AraF (TC 3.A.1.2.2)): 1 of 9 genomes (GK1910)
- araG (L-arabinose transport ATP-binding protein AraG (TC 3.A.1.2.2)): 1 of 9 genomes (GK1909)
- araH (L-arabinose transport system permease protein (TC 3.A.1.2.2)): 1 of 9 genomes (GK1908)
- yteU (Predicted integral membrane protein): 1 of 9 genomes (BH0904)
- BH1061 (Alpha-glucuronidase (EC 3.2.1.139)): 1 of 9 genomes (BH1061)
- abf5 (Alpha-L-arabinofuranosidase II precursor): 1 of 9 genomes (Aflv_0532)

Regulog: AraR - Bacillales
Biological process: Arabinose utilization
Effector: Arabinose
Regulator family: GntR/Others
